MNXR202433: reaction in the MetaNetX namespace

Reaction: thymine [side 1] + Na(+) [side 1] = thymine [side 2] + Na(+) [side 2]
Mass and charge balanced. Transport between compartments.
Compounds:
- thymine (MNXM1369302; chebi:17821), C5H6N2O2, charge 0, SMILES CC1=CNC(=O)NC1=O
- Na(+) (MNXM27; chebi:29101), Na, charge 1, SMILES [Na+]

The same reaction in each source database:
- Rhea 76287: thymine(out) + Na(+)(out) = thymine(in) + Na(+)(in)
